EC 2.4.1.173: sterol 3beta-glucosyltransferase

Reaction catalysed:
- a sterol + UDP-alpha-D-glucose = a sterol 3-beta-D-glucoside + UDP + H(+)
Comments:
- Not identical with EC 2.4.1.192 or EC 2.4.1.193.
Class: Transferases (EC 2.-.-.-) > Glycosyltransferases (EC 2.4.-.-) > Hexosyltransferases (EC 2.4.1.-)
Rhea reactions: a sterol + UDP-alpha-D-glucose = a sterol 3-beta-D-glucoside + UDP + H(+) (RHEA:22724)

Swiss-Prot proteins (29 in 28 organisms):
- Arabidopsis thaliana (Mouse-ear cress): UGT80A2 (Q9M8Z7), UGT80B1 (Q9XIG1)
- Aspergillus clavatus (strain ATCC 1007 / CBS 513.65 / DSM 816 / NCTC 3887 / NRRL 1 / QM 1276 / 107): atg26 (A1CFB3)
- Aspergillus fischeri (strain ATCC 1020 / DSM 3700 / CBS 544.65 / FGSC A1164 / JCM 1740 / NRRL 181 / WB 181) (Neosartorya fischeri): atg26 (A1CYS1)
- Aspergillus fumigatus (strain ATCC MYA-4609 / CBS 101355 / FGSC A1100 / Af293) (Neosartorya fumigata): atg26 (Q4WID6)
- Aspergillus nidulans (strain FGSC A4 / ATCC 38163 / CBS 112.46 / NRRL 194 / M139) (Emericella nidulans): atg26 (Q5B4C9)
- Aspergillus niger (strain ATCC MYA-4892 / CBS 513.88 / FGSC A1513): atg26 (A2QNQ5)
- Aspergillus oryzae (strain ATCC 42149 / RIB 40) (Yellow koji mold): atg26 (Q2U0C3)
- Aspergillus terreus (strain NIH 2624 / FGSC A1156): atg26 (Q0CKU4)
- Candida albicans (strain SC5314 / ATCC MYA-2876) (Yeast): ATG26 (Q5A950)
- Cryptococcus deneoformans (strain B-3501A) (Cryptococcus neoformans var. neoformans serotype D): ATG26 (P0CN91)
- Cryptococcus deneoformans (strain JEC21 / ATCC MYA-565) (Cryptococcus neoformans var. neoformans serotype D): ATG26 (P0CN90)
- Debaryomyces hansenii (strain ATCC 36239 / CBS 767 / BCRC 21394 / JCM 1990 / NBRC 0083 / IGC 2968) (Yeast) (Torulaspora hansenii): ATG26 (Q6BN88)
- Dictyostelium discoideum (Social amoeba): ugt52 (Q54IL5)
- Eremothecium gossypii (strain ATCC 10895 / CBS 109.51 / FGSC 9923 / NRRL Y-1056) (Yeast) (Ashbya gossypii): ATG26 (Q751Z4)
- Gibberella zeae (strain ATCC MYA-4620 / CBS 123657 / FGSC 9075 / NRRL 31084 / PH-1) (Wheat head blight fungus) (Fusarium graminearum): ATG26 (I1S8Q3)
- Glomerella lagenarium (Anthracnose fungus) (Colletotrichum lagenarium): ATG26 (C4B4E5)
- Kluyveromyces lactis (strain ATCC 8585 / CBS 2359 / DSM 70799 / NBRC 1267 / NRRL Y-1140 / WM37) (Yeast) (Candida sphaerica): ATG26 (Q6CUV2)
- Komagataella phaffii (strain GS115 / ATCC 20864) (Yeast) (Pichia pastoris): ATG26 (Q9Y751)
- Leptosphaeria maculans (Blackleg fungus) (Phoma lingam): ATG26 (Q8NJS1)
- Neurospora crassa (strain ATCC 24698 / 74-OR23-1A / CBS 708.71 / DSM 1257 / FGSC 987): apg-12 (Q7S1I0)
- Parastagonospora nodorum (strain SN15 / ATCC MYA-4574 / FGSC 10173) (Glume blotch fungus) (Phaeosphaeria nodorum): ATG26 (Q0UY53)
- Penicillium rubens (strain ATCC 28089 / DSM 1075 / NRRL 1951 / Wisconsin 54-1255) (Penicillium chrysogenum): atg26 (A7KAN4)
- Pichia angusta (Yeast) (Hansenula polymorpha): ATG26 (A7KAK6)
- Saccharomyces cerevisiae (strain ATCC 204508 / S288c) (Baker's yeast): ATG26 (Q06321)
- Saccharomyces cerevisiae (strain YJM789) (Baker's yeast): ATG26 (A7A179)
- Sclerotinia sclerotiorum (strain ATCC 18683 / 1980 / Ss-1) (White mold) (Whetzelinia sclerotiorum): atg26 (A7ERM5)
- Vanderwaltozyma polyspora (strain ATCC 22028 / DSM 70294 / BCRC 21397 / CBS 2163 / NBRC 10782 / NRRL Y-8283 / UCD 57-17) (Kluyveromyces polysporus): ATG26 (A7TF84)
- Yarrowia lipolytica (strain CLIB 122 / E 150) (Yeast) (Candida lipolytica): ATG26 (Q6C8M8)
